Proposed model of the C
The Response of Cupriavidus metallidurans CH34 to Cadmium Involves Inhibition of the Initiation of Biofilm Formation, Decrease in Intracellular c-di-GMP Levels, and a Novel Metal Regulated Phosphodiesterase. Pablo Alviz-Gazitua, et al. Front Microbiol. 2019;10:1499. PMC6629876, F6

Proposed model of the C. metallidurans CH34 and its c-di-GMP signaling pathway in response to cadmium. 1, Cadmium ions (gray circles) enter the cell through metal ion transporters (MIT). 2, Cadmium induces gene expression of detoxification systems CadA, MerA, and RND antiporter pumps. Cadmium ions upregulate the phosphodiesterases (PDEs) (mrp1 and mrp2 genes) encoded in the mercury resistance operons Tn4378 and Tn4380 and downregulate the diguanylate cyclase (RMET_RS11180). 3, MerA proteins (yellow circles) may act as chelator proteins of free cadmium cooperating with canonical detoxification systems. Efflux of cadmium is facilitated by CadA and RND antiporter pumps. 4, Upregulation of Mrp1/2 and downregulation of RMET_RS11180 protein decreased c-di-GMP levels. 5, The drop of c-di-GMP levels inhibits the cell adhesion (pilus) and extracellular polysaccharide synthesis (cellulose and Pel) that may favor the planktonic lifestyle. Vertical arrows stand for upregulation (green) and downregulation (red) of molecules.
